ApppA (cpd03705) in ModelSEED biochemistry

formula C20H24N10O16P3, charge -3, mass 753.0; SMILES Nc1ncnc2c1ncn2[C@@H]1O[C@H](COP(=O)([O-])OP(=O)([O-])OP(=O)([O-])OC[C@H]2O[C@@H](n3cnc4c(N)ncnc43)[C@H](O)[C@@H]2O)[C@@H](O)[C@H]1O; InChIKey QCICUPZZLIQAPA-XPWFQUROSA-K

Synonyms: 5',5'''-diadenosine triphosphate; 5'Ap3A; bis(5'-adenosyl) triphosphate; Adenosine 5'-triphosphate 5'-adenosine; Ap3A; P(1),P(3)-bis(5'-adenosyl) triphosphate; P1,P3-Bis(5'-adenosyl) triphosphate; P1,P3-bis(5'-adenosyl)triphosphate

KEGG C06197; MetaCyc ADENOSINE5TRIPHOSPHO5ADENOSINE; ChEBI 58529; BiGG apppa

Formed in:
- ATP + ADP + H+ <=> PPi + ApppA (rxn26142, EC 2.7.7.-)
- ApppA [outside] <=> ApppA [inside] (rxn29198)
Consumed in:
- H2O + ApppA => ADP + AMP + 2 H+ (rxn00136, EC 3.6.1.29)
- ApppA => ADP + AMP (rxn30624)